Butanoate metabolism /// Pyruvate metabolism in an organism that the file does not name
Subsystem of OptFlux repository model iCM925, a genome-scale metabolic model of an organism that the file does not name. It holds 1 reaction and 5 genes.

reaction | equation | compartment | EC | gene rule | PMID
PFL: Pyruvate formate lyase | coa + pyr => accoa + for | cytoplasm | 2.3.1.54 | Cbei_1011 or Cbei_4061 or Cbei_1009 or Cbei_0705 or Cbei_0315 | -

Genes: Cbei_1011, Cbei_4061, Cbei_1009, Cbei_0705, Cbei_0315